Pathway figure: Tetrahydrobiopterin, Superoxide and Vascular Dysfunction
Paper: Tetrahydrobiopterin, Superoxide and Vascular Dysfunction. Jeannette Vásquez-Vivar. Free Radic Biol Med. ;47(8):1108-1119. PMC2852262, F3

Caption: (Solid arrow) de novo synthesis pathway involving GTPCH, GTP cyclohydrolase 1, PTPS, 6-pyruvoyl tetrahydropterin synthase, AR, aldose reductase, SR, sepiaperin reductase, CR, carbonyl reductase. (Broken arrow) Salvage pathway of tetrahydrobiopterin via SR, sepiapterin reductase and DHFR, dihydrofolate reductase.
